Pathway: gluconeogenesis
Organism: Oenococcus oeni (strain ATCC BAA-331 / PSU-1)

Class: Carbohydrate biosynthesis

Member: Glucose-6-phosphate isomerase, gene pgi (OEOE_0636), UniProt Q04G44, EC 5.3.1.9
  alpha-D-glucose 6-phosphate = beta-D-fructose 6-phosphate [RHEA:11816]
  Location: Cytoplasm
  Function: Catalyzes the reversible isomerization of glucose-6-phosphate to fructose-6-phosphate.
  Evidence for the pathway: by sequence model
